Membrane Recruitment as a Cancer Mechanism: A Case Study of Akt PH Domain
Membrane Recruitment as a Cancer Mechanism: A Case Study of Akt PH Domain. Joseph J. Falke. Cellscience. ;4(2):25-30. PMC2601639, Figure 1

[Reviewed by (–)]. The pathway is triggered by Ras activation of membrane-bound phosphatidylinositol-3-kinase (PI3K) at the surface of the plasma membrane. In turn, PI3K phosphorylates the substrate lipid phosphatidylinositol-4,5-bisphosphate (PIP2), yielding the product signaling lipid phosphatidylinositol-3,4,5-trisphosphate (PIP3). Both Akt/protein kinase B (Akt) and phosphoinositide-dependent kinase 1 (PDK1) possess pleckstrin homology (PH) domains that specifically bind PIP3, thereby recruiting these kinases to the plasma membrane where PDK1 phosphorylates Akt at one or more specific sites required for activation of Akt kinase. Ultimately, the PIP3 signal is degraded by the membrane-bound phosphatase PTEN, yielding PIP2. The E17K mutation in the PIP3 binding pocket of Akt PH domain enhances membrane recruitment (), and leads to higher than native levels of phospho-activated Akt. Both PI3K and PTEN possess C2 domains believed to be involved in the plasma membrane recruitment of these enzymes (, ). Such C2 domains often bind lipids in a Ca2+-dependent or -independent manner and serve as membrane targeting modules (, ). Although the PI3K and PTEN C2 domains have both been reported to dock to phospholipid vesicles (, ), high affinity target lipids have not yet been identified for these domains.

Candidate Homo sapiens genes, from OCR of the figure and alias matching: C2, PDK1, PTEN
